Ligand: ribavirin
Type: synthetic organic, approved drug

Targets:
1. inosine monophosphate dehydrogenase 1 [IMPDH1] (inhibitor, inhibition; pIC50 5.6-6.0; human; PMID 22555152)
2. inosine monophosphate dehydrogenase 2 [IMPDH2] (inhibitor, inhibition; pIC50 5.6-6.0; human; PMID 22555152)